Subunit: GCN1
Organism: Homo sapiens

Complexes listed under this subunit:
HT_SC_Cluster128: CBX7, GPI, GCN1 [Compleat]
Gcn1p/Gcn20p complex: GCN1, ABCF3 [Compleat; PMID 7621831]
HT_DM_Cluster352: CAND2, CAND1, GCN1 [Compleat; PMID 22036573]